EC 2.7.7.62, adenosylcobinamide-phosphate guanylyltransferase (SABIO-RK enzyme)
Other names: GTP:adenosylcobinamide-phosphate guanylyltransferase; CobU; adenosylcobinamide kinase/adenosylcobinamide-phosphate guanylyltransferase; AdoCbi kinase/AdoCbi-phosphate guanylyltransferase
Class: Transferases > Transferring phosphorous-containing groups > Nucleotidyltransferases

Reactions measured:
- GTP + Adenosyl cobinamide phosphate <-> Diphosphate + Adenosine-GDP-cobinamide
- GTP + MjCobY <-> MjCobY-GTP complex
- Adenosyl cobinamide phosphate + MjCobY-GTP complex <-> MjCobY-GTP-AdoCbi-P complex